Organism: Mus musculus

Ligands in cell-cell communication lists:
Gdf1 (Embryonic growth/differentiation factor 1): listed by CellChatDB v2, LIANA mouse consensus; NODAL signalling; secreted signaling; KEGG: mmu04350; PMID 17287255
Gdf3 (Growth/differentiation factor 3): listed by CellChatDB v2, LIANA mouse consensus; NODAL signalling; secreted signaling; KEGG: mmu04350; PMID 17287255
Nodal (Nodal): listed by CellChatDB v2, LIANA mouse consensus; NODAL signalling; secreted signaling; KEGG: mmu04350; PMID 17287255

Receptor: Acvr1b+Acvr2b+Cfc1